One subsystem of iAF692, a genome-scale metabolic model of Methanosarcina barkeri str. Fusaro: 2 reactions and 1 gene.

- L-Glutamate 5-phosphate + H+ + NADH => L-Glutamate 5-semialdehyde + NAD+ + Phosphate in the cytosol. Glutamate 5 semialdehyde dehydrogenase (EC 1.2.1.41), encoded by Mbar_A0482.
- L-Glutamate 5-semialdehyde <=> 1-Pyrroline-5-carboxylate + H2O + H+ in the cytosol. L-glutamate 5-semialdehyde dehydratase (spontaneous), no gene assigned.

Subsystem: Proline Biosynthesis